Orazamide (INN)
KEGG drug D08298
Also called: Carbaica (TN)

## Properties
- Formula: C5H4N2O4. C4H6N4O. 2H2O
- Exact mass: 318.0924
- Mol weight: 318.24

## Efficacy
- Hepatoprotectant

## Cross-references
- CAS: 60104-30-5
- PubChem: 96024985
- LigandBox: D08298
